MNXR185418: reaction in the MetaNetX namespace

Reaction: (10E,12E)-tetradec-10,12-dienoyl-CoA + 2 FERRICYTOCHROME-B5 + 2 H2O = cis-tetradec-11-enoyl-CoA + 2 FERROCYTOCHROME-B5 + O2
Not balanced or not checked.
Compounds:
- (10E,12E)-tetradec-10,12-dienoyl-CoA (MNXM148563; metacycM:CPD-17803), C35H54N7O17P3S, charge -4, SMILES C/C=C/C=C/CCCCCCCCC(=O)SCCNC(=O)CCNC(=O)[C@H](O)C(C)(C)COP(=O)([O-])OP(=O)([O-])OC[C@H]1O[C@@H](N2C=NC3=C2N=CN=C3N)[C@H](O)[C@@H]1OP(=O)([O-])[O-]
- FERRICYTOCHROME-B5 (MNXM726595; seedM:cpd27029), C34H30FeN4O4*, charge -1, SMILES [*][Fe-]123N4C5=CC6=C(C=C)C(C)=C(C=C7C(C)=C(CCC(=O)[O-])C(=[N+]71)[CH+]C1=C(CCC(=O)[O-])C(C)=C(C=C4C(C=C)=C5C)N12)N63
- H2O (WATER; mnx:WATER), H2O, charge 0, SMILES [H]O[H]
- cis-tetradec-11-enoyl-CoA (MNXM2355; chebi:15461), C35H60N7O17P3S, charge 0, SMILES CC/C=C\CCCCCCCCCC(=O)SCCNC(=O)CCNC(=O)[C@H](O)C(C)(C)COP(=O)(O)OP(=O)(O)OC[C@H]1O[C@@H](N2C=NC3=C2N=CN=C3N)[C@H](O)[C@@H]1OP(=O)(O)O
- FERROCYTOCHROME-B5 (MNXM726613; seedM:cpd27031), C34H30FeN4O4*, charge -2, SMILES [*][Fe-2]123N4C5=CC6=C(C=C)C(C)=C(C=C7C(C)=C(CCC(=O)[O-])C(=[N+]71)[CH+]C1=C(CCC(=O)[O-])C(C)=C(C=C4C(C=C)=C5C)N12)N63
- O2 (MNXM735438; chebi:15379), O2, charge 0, SMILES O=O

The same reaction in each source database:
- ModelSEED rxn43882: O2 + 2 H+ + (11Z)-Tetradecenoyl-CoA + 2 FERROCYTOCHROME-B5 = 2 H2O + 2 FERRICYTOCHROME-B5 + (10E,12E)-tetradec-10,12-dienoyl-CoA
